Organism: Mycobacterium avium (strain 104)

Sub-pathway: carbamoyl phosphate from L-arginine
Step 1 of 2: Arginine deiminase, gene arcA (MAV_1125), UniProt A0QBT9, EC 3.5.3.6
  L-arginine + H2O = L-citrulline + NH4(+) [RHEA:19597]
  Location: Cytoplasm
  Evidence for the pathway: by sequence model

Pathway: L-arginine degradation via ADI pathway (amino-acid degradation) in Mycobacterium avium (strain 104).
